The SOLLI model predicts targets of therapy
Non-alcoholic fatty liver disease. Brent A. Neuschwander-Tetri. BMC Med. 2017;15:45. PMC5330146, Fig. 2

The SOLLI model predicts targets of therapy. Shown are many of the agents that have been studied in recent clinical trials or are the subject of ongoing trials. Healthy eating habits and bariatric surgery regulate the intake of metabolic substrates and thus their reduction is a treatment approach targeting the most proximal events in the process. Pharmacologic manipulation of eating behaviors and satiety may also be effective proximal interventions. Adipose tissue insulin resistance allows inappropriate lipolysis and release of fatty acids into the circulation which can be taken up by the liver. Both fatty acids and glucose in the blood can be diverted to oxidative pathways (green arrows) in other tissues and these pathways are thought to be augmented by exercise, PPARγ and PPARδ ligands, GLP-1 analogues, and other hypothetical interventions under investigation. The synthesis of fatty acids in the liver, or de novo lipogenesis, can be down-regulated by decreasing the regulatory transcription factor SREBP1c or by inhibiting specific enzymes in the DNL pathway. Fatty acids in the liver can be used in a large number of metabolic pathways but for disposal, they are oxidized by mitochondria, peroxisomes, and certain cytochrome P450 isoforms (CYPs) or reesterified to glycerol to form triglyceride. Pharmacologic promotion of triglyceride formation would increase lipoprotein secretion into the blood as very low density lipoprotein (VLDL) and could thus increase the risk of cardiovascular disease--not a likely treatment approach for NASH. Little is known about the lipotoxic species generated in NASH, but once these are better characterized, specifically inhibiting their formation or accelerating their disposal could become effective treatment approaches. Many of the treatment approaches in current clinical trials are focused on managing the consequences of lipotoxic injury by using anti-inflammatory agents, anti-apoptotic agents and anti-fibrotics. (Red arrows indicate inhibitory approaches; green arrows indicate possible beneficial diversion of metabolic substrates)

Text mining of the figure suggests these Homo sapiens genes: SCD, NDUFA13, PPARA, CCR2
